LINC01789 (Homo sapiens): relations recorded in Comparative Toxicogenomics Database

LINC01789 is affected by sodium arsenite [PMID 29301061].